MetaCyc pathway: 4-methyl-proline biosynthesis

5 reactions in ModelSEED biochemistry, ordered through shared intermediates.

1. rxn46220 | L-leucine 5-hydroxylase | O2 + 2-Oxoglutarate + L-Leucine => CO2 + Succinate + 5-hydroxy-leucine
2. rxn43679 | unnamed reaction | O2 + 2-Oxoglutarate + 5-hydroxy-leucine => CO2 + Succinate + 2-amino-5,5-dihydroxy-4-methyl-pentanoic acid
3. rxn40886 | unnamed reaction | 2-amino-5,5-dihydroxy-4-methyl-pentanoic acid => 2 H2O + H+ + 3-methyl-delta1-pyrroline-5-carboxylic acid
4. rxn47350 | unnamed reaction | NADH + 2 H+ + 3-methyl-delta1-pyrroline-5-carboxylic acid => NAD + 4-methyl-proline
5. rxn48191 | unnamed reaction | O2 + H+ + NADH-P-OR-NOP + 4-methyl-proline <=> H2O + NAD-P-OR-NOP + 3-hydroxy-4-methyl-L-proline

Classes: Other Amino Acid Biosynthesis; Amino Acid Biosynthesis